Possible Homo sapiens genes, matched automatically to the figure's text: APP, FOXO1, BNIP3, BCL2

Caption: The JNK signaling pathway regulates axonal transport and autophagy. (a) Model of how the JNK signaling pathway controls axonal transport in Drosophila. Axonal transport is driven along MT by kinesin-1, which binds to the vesicles that make up its cargo through APLIP1 (Drosophila JIP1) and APPL (APP). This process is driven by Wnd (DLK), which is activated by unknown upstream signals, and phosphorylates Hep (MKK7). Activated Hep then phosphorylates and activates Bsk (JNK), which then directly or indirectly modifies the linkage complex and causes APLIP1 and the cargo to dissociate from kinesin-1. (This figure is excerpted from [] with some modifications.) (b) Model of the regulation of neuronal autophagy in mice. In normal neurons, constitutively activated JNKs suppress CDK-induced FoxO1 activation, preventing autophagy. When all three of JNK1, JNK2, and JNK3 are disrupted, CDK-mediated FoxO1 activation increases Bnip3 expression. High levels of Bnip inhibit the binding of Beclin1 to Bcl2, and this freshly released Beclin1 induces autophagy.
Paper: Diverse Roles of JNK and MKK Pathways in the Brain. Tokiwa Yamasaki, et al. J Signal Transduct. 2012;2012:459265. PMC3307000, F3
Pathway figure: JNK signaling pathway regulates axonal transport and autophagy
